Equation: 2-hydroxyethane-1-sulfonate + NADP(+) = sulfoacetaldehyde + NADPH + H(+)
Left side:
- 2-hydroxyethane-1-sulfonate [isethionate]: CHEBI:61904; formula C2H5O4S, charge -1; SMILES O=S(=O)([O-])CCO
- NADP(+) [NADP(3−)]: CHEBI:58349; formula C21H25N7O17P3, charge -3; SMILES NC(=O)c1ccc[n+]([C@@H]2O[C@H](COP(=O)([O-])OP(=O)([O-])OC[C@H]3O[C@@H](n4cnc5c(N)ncnc54)[C@H](OP(=O)([O-])[O-])[C@@H]3O)[C@@H](O)[C@H]2O)c1
Right side:
- sulfoacetaldehyde [sulfonatoacetaldehyde]: CHEBI:58246; formula C2H3O4S, charge -1; SMILES O=CCS(=O)(=O)[O-]
- NADPH [NADPH(4−)]: CHEBI:57783; formula C21H26N7O17P3, charge -4; SMILES NC(=O)C1=CN([C@@H]2O[C@H](COP(=O)([O-])OP(=O)([O-])OC[C@H]3O[C@@H](n4cnc5c(N)ncnc54)[C@H](OP(=O)([O-])[O-])[C@@H]3O)[C@@H](O)[C@H]2O)C=CC1
- H(+) [hydron]: CHEBI:15378; formula H, charge 1; SMILES [H+]
Reaction SMILES (left to right): O=S(=O)([O-])CCO.NC(=O)C1=CC=C[N+]([C@@H]2O[C@H](COP(=O)([O-])OP(=O)([O-])OC[C@H]3O[C@@H](N4C=NC5=C4N=CN=C5N)[C@H](OP(=O)([O-])[O-])[C@@H]3O)[C@@H](O)[C@H]2O)=C1>>[H]C(=O)CS(=O)(=O)[O-].NC(=O)C1=CN([C@@H]2O[C@H](COP(=O)([O-])OP(=O)([O-])OC[C@H]3O[C@@H](N4C=NC5=C4N=CN=C5N)[C@H](OP(=O)([O-])[O-])[C@@H]3O)[C@@H](O)[C@H]2O)C=CC1.[H+]
Status: approved, chemically balanced.

Enzymes curated in Swiss-Prot (3 proteins, 2 organisms):
- Chromohalobacter israelensis (strain ATCC BAA-138 / DSM 3043 / CIP 106854 / NCIMB 13768 / 1H11) (Chromohalobacter salexigens): isfD2 (Q1QU27; experimental; PMID:20133363); isfD (Q1R183; experimental; PMID:20133363)
- Klebsiella oxytoca: isfD (D3U1D9; experimental; PMID:15883781, PMID:20133363)

Literature: PMID:15883781, PMID:20133363

Enzyme classification: EC 1.1.1.313, sulfoacetaldehyde reductase (NADPH)
Cross-references: MetaCyc RXN-12148; KEGG R02600
Rhea entry RHEA:29591.
